# KLRF2 (killer cell lectin like receptor F2)

Organism: Homo sapiens
Source: PhosphoSitePlus regulatory sites

Modified sites with a known effect (1):
- Y7 phosphorylation: _MENEDGyMTLSFKN | function: activity, induced | PMID 28082678

Protein type: Membrane protein, integral
UniProt: D3W0D1
